SREBF2 (sterol regulatory element binding transcription factor 2)
Homo sapiens, PhosphoSitePlus regulatory sites

Protein type: DNA-binding; Membrane protein, integral; Membrane protein, multi-pass; Transcription factor
UniProt: Q12772

Modified sites with a known effect (3):
- S432 phosphorylation: NQNVLLMsPPASDSG | process: transcription, induced | PMID 14988395
- S455 phosphorylation: SIDSEPGsPLLDDAK | function: sumoylation | process: transcription, induced | note: inhibits sumoylation, leading to enhanced transcriptional activation | PMID 14988395; 18403372
- K464 sumoylation: LLDDAKVkDEPDSPP | function: molecular association, regulation | process: transcription, inhibited | protein binding: HDAC3 (induced) | PMID 12615929; 18403372
